# xapR

Organism: Escherichia coli K-12 MG1655
Source: RegulonDB 14.5
Location: 2521593-2522477, reverse strand
Promoter sequences: the transcription start is the capital letter

Genes in order:
1. xapR (b2405): DNA-binding transcriptional activator XapR

Transcription units:
- xapR, from promoter xapRp1 (sigma70), start -28 from xapR, sequence gtgtttatgtatgtcggatatctggtggtgaaatactttatgccatgataatttaatacgAtgtatttattatatggagca; ends at a mapped terminator. Weak evidence, PMID 2201776, 7559336.
- xapR, from promoter xapRp2 (sigma70), start -86 from xapR, sequence tacaatcgtgcgcttgcctattcctgtaccaaatgtattaccgggtatattatccattgtGtttatgtatgtcggatatct; ends at a mapped terminator. Weak evidence, PMID 2201776, 7559336.
